Interferon Regulatory Factor Expression in Human Breast Cancer
Interferon Regulatory Factor Expression in Human Breast Cancer. Gerard M. Doherty, et al. Ann Surg. 2001 May;233(5):623-629. PMC1421301

Figure 1. Effects of interferon gamma (IFN-γ) on cells. The signal is transduced through the IFN-γ receptor, which consists of two distinct proteins (α and β subunits). This activates the Jak/Stat-1 pathway (Jak, Justin A kinase; STAT1, S ignal T ransducer and A ctivator of T ranscription-1), and the phosphorylated STAT1 translocates to the nucleus, where it induces the transcription of primary IFN-γ response genes. Interferon regulatory factor 1 (IRF-1) is a primary response gene; interferon regulatory factor 2 (IRF-2) induction is later and is influenced by other, poorly understood factors, including IRF-1. IRF-1 and IRF-2 bind to the same nuclear binding site on other secondary genes; IRF-1 is a transcription activator, and IRF-2 blocks the IRF-1 action. Actions distal to the IRF activity include MHC class I expression, inducible nitric oxide synthase (iNOS) expression, intercellular adhesion molecule-1 (ICAM-1) expression, and cell growth effects. There are conflicting data regarding control of expression of MHC class II transactivator (CIITA). TAP-1, transporter associated with antigen processing-1.

Automatic matches of the figure's words to Homo sapiens gene names (unchecked): CIITA, IFNA8, STAT1, IFNA7, IFNA6, IRF2, IFNA10, TRIM63, IFNA14, ST13, GAST, IRF1, IFNA5, IFNA13, JAK2, TAP1, IFNA16, IFNA21, IFNA17, IFNA1, IFNA4, IFNA2
